Reaction: S-Adenosyl-L-methionine + Protein lysine <-> S-Adenosyl-L-homocysteine + Protein N6-methyl-L-lysine (SABIO-RK)